ATP1A3 (Homo sapiens): relations recorded in Recon X
The pairs below are inferred automatically from reactions and complexes. Any citations are for those, not for the pair itself.

ATP1A3 catalyses a step that follows the step catalysed by CLTRN [PMID 8833915, 9159180, 10456317, 15632147, 18195088, 18400692 and 2 more]; RRM1 [PMID 1324004, 2206910, 8833915, 9159180, 10456317, 12719981 and 5 more]; RRM2 [PMID 1324004, 2206910, 8833915, 9159180, 10456317, 12719981 and 5 more]; RRM2B [PMID 1324004, 2206910, 8833915, 9159180, 10456317, 12719981 and 5 more]; SLC10A2 [PMID 2430951, 2477373, 2559024, 2838329, 6469982, 7592981 and 19 more]; SLC12A1 [PMID 2430951, 2477373, 2559024, 2838329, 7629105, 8640224 and 15 more]; SLC12A3 [PMID 2430951, 2477373, 2559024, 2838329, 8528245, 8670281 and 14 more]; SLC12A4 [PMID 2430951, 2477373, 2559024, 2838329, 8663127, 8798450 and 19 more]; SLC12A5 [PMID 2430951, 2477373, 2559024, 2838329, 8663127, 8798450 and 19 more]; SLC12A6 [PMID 2430951, 2477373, 2559024, 2838329, 8663127, 8798450 and 19 more]; SLC12A7 [PMID 2430951, 2477373, 2559024, 2838329, 8663127, 8798450 and 19 more]; SLC13A1 [PMID 2430951, 2477373, 2559024, 2838329, 8798450, 8833915 and 14 more]; SLC13A2 [PMID 2430951, 2477373, 2559024, 2838329, 8798450, 8833915 and 14 more]; SLC13A3 [PMID 2430951, 2477373, 2559024, 2838329, 8798450, 8833915 and 12 more]; SLC13A4 [PMID 2430951, 2477373, 2559024, 2838329, 8798450, 8833915 and 13 more]; SLC13A5 [PMID 2430951, 2477373, 2559024, 2838329, 8798450, 8833915 and 14 more]; SLC17A1 [PMID 2078500, 2430951, 2477373, 2559024, 2838329, 8288239 and 26 more]; SLC17A2 [PMID 8815811, 8833915, 9159180, 10456317, 12750889, 12759754 and 1 more]; SLC17A3 [PMID 8815811, 8833915, 9159180, 10456317, 12750889, 12759754 and 1 more]; SLC17A4 [PMID 8815811, 8833915, 9159180, 10456317, 12750889, 12759754 and 1 more]; SLC1A1 [PMID 2430951, 2477373, 2559024, 2838329, 7521911, 7791878 and 19 more]; SLC1A2 [PMID 2430951, 2477373, 2559024, 2838329, 7521911, 7791878 and 18 more]; SLC1A4 [PMID 8833915, 9159180, 10456317, 11824937, 14502423, 14530974]; SLC1A5 [PMID 8702519, 8833915, 9159180, 10456317, 14530974]; SLC1A6 [PMID 2430951, 2477373, 2559024, 2838329, 7521911, 7791878 and 18 more].
ATP1A3 catalyses a step that follows the step catalysed by SLC1A7 [PMID 2430951, 2477373, 2559024, 2838329, 7521911, 7791878 and 18 more]; SLC20A1 [PMID 2078500, 2430951, 2477373, 2559024, 2838329, 8041748 and 28 more]; SLC22A5 [PMID 2430951, 2477373, 2559024, 2838329, 8798450, 8833915 and 26 more]; SLC23A1 [PMID 2430951, 2477373, 2559024, 2838329, 8798450, 8833915 and 18 more]; SLC24A2 [PMID 2430951, 2477373, 2559024, 2838329, 8798450, 8833915 and 19 more]; SLC24A3 [PMID 2430951, 2477373, 2559024, 2838329, 8798450, 8833915 and 19 more]; SLC25A20 [PMID 8833915, 9159180, 10456317, 10823827]; SLC27A2 [PMID 8833915, 9159180, 10456317, 10479480, 12856180, 15522816]; SLC27A3 [PMID 8833915, 9159180, 9878842, 10456317, 12856180, 15522816]; SLC27A4 [PMID 8833915, 9159180, 9878842, 10456317, 12856180, 15522816]; SLC27A5 [PMID 8833915, 9159180, 10456317, 10479480, 12856180, 15522816]; SLC28A2 [PMID 2430951, 2477373, 2559024, 2838329, 8798450, 8833915 and 21 more]; SLC28A3 [PMID 2430951, 2477373, 2559024, 2838329, 8798450, 8833915 and 20 more]; SLC34A2 [PMID 2078500, 2430951, 2477373, 2559024, 2838329, 8288239 and 29 more]; SLC34A3 [PMID 2078500, 2430951, 2477373, 2559024, 2838329, 8288239 and 26 more]; SLC38A1 [PMID 1348489, 1376926, 2430951, 2477373, 2559024, 2838329 and 25 more]; SLC38A2 [PMID 1348489, 2430951, 2477373, 2559024, 2838329, 7534987 and 25 more]; SLC38A3 [PMID 2430951, 2477373, 2559024, 2838329, 8798450, 8833915 and 14 more]; SLC38A4 [PMID 1348489, 1376926, 7534987, 8833915, 8954799, 9159180 and 12 more]; SLC38A5 [PMID 2430951, 2477373, 2559024, 2838329, 8798450, 8833915 and 14 more]; SLC3A1 [PMID 8833915, 9159180, 10456317, 14770310]; SLC3A2 [PMID 1348489, 1376926, 2430951, 2477373, 2559024, 2838329 and 27 more]; SLC4A10 [PMID 2430951, 2477373, 2559024, 2838329, 8798450, 8833915 and 13 more]; SLC4A7 [PMID 8833915, 9159180, 10456317, 10993873, 11875267, 14722772]; SLC4A8 [PMID 2430951, 2477373, 2559024, 2838329, 8798450, 8833915 and 14 more].
ATP1A3 catalyses a step that follows the step catalysed by SLC5A1 [PMID 1372904, 1415574, 2430951, 2477373, 2490366, 2559024 and 35 more]; SLC5A10 [PMID 1372904, 1415574, 2430951, 2477373, 2559024, 2838329 and 20 more]; SLC5A11 [PMID 1372904, 2430951, 2477373, 2559024, 2838329, 7537337 and 19 more]; SLC5A12 [PMID 1372904, 1415574, 2430951, 2477373, 2559024, 2838329 and 20 more]; SLC5A2 [PMID 1372904, 1415574, 2430951, 2477373, 2559024, 2838329 and 24 more]; SLC5A3 [PMID 1372904, 1415574, 2430951, 2477373, 2490366, 2559024 and 30 more]; SLC5A5 [PMID 1372904, 2430951, 2477373, 2490366, 2559024, 2838329 and 25 more]; SLC5A7 [PMID 2430951, 2477373, 2559024, 2838329, 8798450, 8833915 and 13 more]; SLC5A9 [PMID 1372904, 1415574, 2430951, 2477373, 2559024, 2838329 and 24 more]; SLC6A1 [PMID 2387399, 2430951, 2477373, 2559024, 2838329, 7874447 and 15 more]; SLC6A11 [PMID 2387399, 2430951, 2477373, 2559024, 2838329, 7874447 and 17 more]; SLC6A12 [PMID 2430951, 2477373, 2559024, 2838329, 7589472, 7945388 and 15 more]; SLC6A13 [PMID 2387399, 2430951, 2477373, 2559024, 2838329, 7874447 and 15 more]; SLC6A14 [PMID 1348489, 1376926, 2430951, 2477373, 2559024, 2838329 and 30 more]; SLC6A2 [PMID 2008212, 2430951, 2477373, 2559024, 2838329, 8798450 and 13 more]; SLC6A20 [PMID 2430951, 2477373, 2559024, 2838329, 8798450, 8833915 and 15 more]; SLC6A3 [PMID 2430951, 2477373, 2559024, 2838329, 8798450, 8833915 and 12 more]; SLC6A4 [PMID 2430951, 2477373, 2559024, 2838329, 7681602, 8798450 and 14 more]; SLC6A5 [PMID 2430951, 2477373, 2559024, 2838329, 8183239, 8798450 and 14 more]; SLC6A6 [PMID 1324004, 2206910, 2430951, 2477373, 2559024, 2838329 and 18 more]; SLC6A7 [PMID 2430951, 2477373, 2559024, 2838329, 7651355, 7945388 and 14 more]; SLC6A8 [PMID 2430951, 2477373, 2559024, 2838329, 7945388, 7953292 and 14 more]; SLC7A1 [PMID 1348489, 1376926, 7534987, 8833915, 8954799, 9159180 and 12 more]; SLC7A2 [PMID 1348489, 1376926, 7534987, 8833915, 8954799, 9159180 and 12 more]; SLC7A3 [PMID 1348489, 1376926, 7534987, 8833915, 8954799, 9159180 and 12 more].
ATP1A3 catalyses a step that follows the step catalysed by SLC7A5 [PMID 8833915, 9159180, 10456317, 14770309, 14770310]; SLC7A6 [PMID 2430951, 2477373, 2559024, 2838329, 8798450, 8833915 and 16 more]; SLC7A7 [PMID 2430951, 2477373, 2559024, 2838329, 8798450, 8833915 and 15 more]; SLC7A9 [PMID 8833915, 9159180, 10456317, 12811560]; SLC8A2 [PMID 1374913, 2430951, 2477373, 2484986, 2559024, 2838329 and 16 more]; SLC9A1 [PMID 2430951, 2477373, 2536298, 2559024, 2581505, 2838329 and 20 more]; SLC9A2 [PMID 2430951, 2477373, 2536298, 2559024, 2581505, 2838329 and 20 more]; SLC9A3 [PMID 2430951, 2477373, 2536298, 2559024, 2581505, 2838329 and 20 more]; SLC9A4 [PMID 2430951, 2477373, 2536298, 2559024, 2581505, 2838329 and 20 more]; SLC9A7 [PMID 8833915, 9159180, 10456317, 11279194, 15522866]; SLC9A8 [PMID 8833915, 9159180, 10456317, 11279194, 15522866].
ATP1A3 catalyses a step that precedes the step catalysed by CLTRN [PMID 8833915, 9159180, 10456317, 15632147, 18195088, 18400692 and 2 more]; RRM1 [PMID 1324004, 2206910, 8833915, 9159180, 10456317, 12719981 and 5 more]; RRM2 [PMID 1324004, 2206910, 8833915, 9159180, 10456317, 12719981 and 5 more]; RRM2B [PMID 1324004, 2206910, 8833915, 9159180, 10456317, 12719981 and 5 more]; SLC10A2 [PMID 2430951, 2477373, 2559024, 2838329, 6469982, 7592981 and 19 more]; SLC12A1 [PMID 2430951, 2477373, 2559024, 2838329, 7629105, 8640224 and 17 more]; SLC12A3 [PMID 2430951, 2477373, 2559024, 2838329, 8528245, 8670281 and 16 more]; SLC12A4 [PMID 2430951, 2477373, 2559024, 2838329, 8663127, 8798450 and 19 more]; SLC12A5 [PMID 2430951, 2477373, 2559024, 2838329, 8663127, 8798450 and 19 more]; SLC12A6 [PMID 2430951, 2477373, 2559024, 2838329, 8663127, 8798450 and 20 more]; SLC12A7 [PMID 2430951, 2477373, 2559024, 2838329, 8663127, 8798450 and 19 more]; SLC13A1 [PMID 2430951, 2477373, 2559024, 2838329, 8798450, 8833915 and 14 more]; SLC13A2 [PMID 2430951, 2477373, 2559024, 2838329, 8798450, 8833915 and 14 more]; SLC13A3 [PMID 2430951, 2477373, 2559024, 2838329, 8798450, 8833915 and 12 more]; SLC13A4 [PMID 2430951, 2477373, 2559024, 2838329, 8798450, 8833915 and 13 more]; SLC13A5 [PMID 2430951, 2477373, 2559024, 2838329, 8798450, 8833915 and 14 more]; SLC17A1 [PMID 2078500, 2430951, 2477373, 2559024, 2838329, 8288239 and 26 more]; SLC17A2 [PMID 8815811, 8833915, 9159180, 10456317, 12750889, 12759754 and 1 more]; SLC17A3 [PMID 8815811, 8833915, 9159180, 10456317, 12750889, 12759754 and 1 more]; SLC17A4 [PMID 8815811, 8833915, 9159180, 10456317, 12750889, 12759754 and 1 more]; SLC1A1 [PMID 2430951, 2477373, 2559024, 2838329, 7521911, 7791878 and 22 more]; SLC1A2 [PMID 2430951, 2477373, 2559024, 2838329, 7521911, 7791878 and 18 more]; SLC1A4 [PMID 8833915, 9159180, 10456317, 11824937, 14502423, 14530974]; SLC1A5 [PMID 8702519, 8833915, 9159180, 10456317, 14530974]; SLC1A6 [PMID 2430951, 2477373, 2559024, 2838329, 7521911, 7791878 and 18 more].
ATP1A3 catalyses a step that precedes the step catalysed by SLC1A7 [PMID 2430951, 2477373, 2559024, 2838329, 7521911, 7791878 and 18 more]; SLC20A1 [PMID 2078500, 2430951, 2477373, 2559024, 2838329, 8041748 and 28 more]; SLC22A5 [PMID 2430951, 2477373, 2559024, 2838329, 8798450, 8833915 and 31 more]; SLC23A1 [PMID 2430951, 2477373, 2559024, 2838329, 8798450, 8833915 and 18 more]; SLC24A2 [PMID 2430951, 2477373, 2559024, 2838329, 8798450, 8833915 and 19 more]; SLC24A3 [PMID 2430951, 2477373, 2559024, 2838329, 8798450, 8833915 and 19 more]; SLC25A20 [PMID 8833915, 9159180, 10456317, 10823827]; SLC27A2 [PMID 8833915, 9159180, 10456317, 10479480, 12856180, 15522816]; SLC27A3 [PMID 8833915, 9159180, 9878842, 10456317, 12856180, 15522816]; SLC27A4 [PMID 8833915, 9159180, 9878842, 10456317, 12856180, 15522816]; SLC27A5 [PMID 8833915, 9159180, 10456317, 10479480, 12856180, 15522816]; SLC28A2 [PMID 2430951, 2477373, 2559024, 2838329, 8798450, 8833915 and 21 more]; SLC28A3 [PMID 2430951, 2477373, 2559024, 2838329, 8798450, 8833915 and 20 more]; SLC34A2 [PMID 2078500, 2430951, 2477373, 2559024, 2838329, 8288239 and 32 more]; SLC34A3 [PMID 2078500, 2430951, 2477373, 2559024, 2838329, 8288239 and 28 more]; SLC38A1 [PMID 1348489, 1376926, 2430951, 2477373, 2559024, 2838329 and 25 more]; SLC38A2 [PMID 1348489, 2430951, 2477373, 2559024, 2838329, 7534987 and 25 more]; SLC38A3 [PMID 2430951, 2477373, 2559024, 2838329, 8798450, 8833915 and 14 more]; SLC38A4 [PMID 1348489, 1376926, 7534987, 8833915, 8954799, 9159180 and 12 more]; SLC38A5 [PMID 2430951, 2477373, 2559024, 2838329, 8798450, 8833915 and 14 more]; SLC3A1 [PMID 8833915, 9159180, 10456317, 14770310]; SLC3A2 [PMID 1348489, 1376926, 2430951, 2477373, 2559024, 2838329 and 31 more]; SLC4A10 [PMID 2430951, 2477373, 2559024, 2838329, 8798450, 8833915 and 13 more]; SLC4A7 [PMID 8833915, 9159180, 10456317, 10993873, 11875267, 14722772]; SLC4A8 [PMID 2430951, 2477373, 2559024, 2838329, 8798450, 8833915 and 14 more].
ATP1A3 catalyses a step that precedes the step catalysed by SLC5A1 [PMID 1372904, 1415574, 2430951, 2477373, 2490366, 2559024 and 37 more]; SLC5A10 [PMID 1372904, 1415574, 2430951, 2477373, 2559024, 2838329 and 20 more]; SLC5A11 [PMID 1372904, 2430951, 2477373, 2559024, 2838329, 7537337 and 19 more]; SLC5A12 [PMID 1372904, 1415574, 2430951, 2477373, 2559024, 2838329 and 20 more]; SLC5A2 [PMID 1372904, 1415574, 2430951, 2477373, 2559024, 2838329 and 25 more]; SLC5A3 [PMID 1372904, 1415574, 2430951, 2477373, 2490366, 2559024 and 30 more]; SLC5A5 [PMID 1372904, 2430951, 2477373, 2490366, 2559024, 2838329 and 28 more]; SLC5A7 [PMID 2430951, 2477373, 2559024, 2838329, 8798450, 8833915 and 14 more]; SLC5A9 [PMID 1372904, 1415574, 2430951, 2477373, 2559024, 2838329 and 24 more]; SLC6A1 [PMID 2387399, 2430951, 2477373, 2559024, 2838329, 7874447 and 15 more]; SLC6A11 [PMID 2387399, 2430951, 2477373, 2559024, 2838329, 7874447 and 17 more]; SLC6A12 [PMID 2430951, 2477373, 2559024, 2838329, 7589472, 7945388 and 15 more]; SLC6A13 [PMID 2387399, 2430951, 2477373, 2559024, 2838329, 7874447 and 15 more]; SLC6A14 [PMID 1348489, 1376926, 2430951, 2477373, 2559024, 2838329 and 32 more]; SLC6A2 [PMID 2008212, 2430951, 2477373, 2559024, 2838329, 8798450 and 14 more]; SLC6A20 [PMID 2430951, 2477373, 2559024, 2838329, 8798450, 8833915 and 16 more]; SLC6A3 [PMID 2430951, 2477373, 2559024, 2838329, 8798450, 8833915 and 14 more]; SLC6A4 [PMID 2430951, 2477373, 2559024, 2838329, 7681602, 8798450 and 14 more]; SLC6A5 [PMID 2430951, 2477373, 2559024, 2838329, 8183239, 8798450 and 15 more]; SLC6A6 [PMID 1324004, 2206910, 2430951, 2477373, 2559024, 2838329 and 18 more]; SLC6A7 [PMID 2430951, 2477373, 2559024, 2838329, 7651355, 7945388 and 14 more]; SLC6A8 [PMID 2430951, 2477373, 2559024, 2838329, 7945388, 7953292 and 14 more]; SLC7A1 [PMID 1348489, 1376926, 7534987, 8833915, 8954799, 9159180 and 12 more]; SLC7A2 [PMID 1348489, 1376926, 7534987, 8833915, 8954799, 9159180 and 12 more]; SLC7A3 [PMID 1348489, 1376926, 7534987, 8833915, 8954799, 9159180 and 12 more].
ATP1A3 catalyses a step that precedes the step catalysed by SLC7A5 [PMID 8833915, 9159180, 10456317, 14770309, 14770310]; SLC7A6 [PMID 2430951, 2477373, 2559024, 2838329, 8798450, 8833915 and 16 more]; SLC7A7 [PMID 2430951, 2477373, 2559024, 2838329, 8798450, 8833915 and 19 more]; SLC7A9 [PMID 8833915, 9159180, 10456317, 12811560]; SLC8A2 [PMID 1374913, 2430951, 2477373, 2484986, 2559024, 2838329 and 16 more]; SLC9A1 [PMID 2430951, 2477373, 2536298, 2559024, 2581505, 2838329 and 20 more]; SLC9A2 [PMID 2430951, 2477373, 2536298, 2559024, 2581505, 2838329 and 20 more]; SLC9A3 [PMID 2430951, 2477373, 2536298, 2559024, 2581505, 2838329 and 20 more]; SLC9A4 [PMID 2430951, 2477373, 2536298, 2559024, 2581505, 2838329 and 20 more]; SLC9A7 [PMID 8833915, 9159180, 10456317, 11279194, 15522866]; SLC9A8 [PMID 8833915, 9159180, 10456317, 11279194, 15522866].
ATP1A3 controls transport of the chemical Sodium [PMID 8833915, 9159180, 10456317]; potassium(1+) [PMID 2430951, 2477373, 2559024, 2838329, 8798450, 8833915 and 10 more].
ATP1A3 is in a complex with ATP1B1; ATP1B2.